# Protein SET (gene SET, UniProt Q01105, HMDBP07996, locus 9q34); also called HLA-DR-associated protein II, I-2PP2A, IGAAD, Inhibitor of granzyme A-activated DNase, PHAPII, Phosphatase 2A inhibitor I2PP2A, TAF-I, Template-activating factor I

Organism: Homo sapiens
Location: Nucleus; Cytoplasm; Endoplasmic reticulum; cytosol; nucleoplasm
General function: Involved in nucleosome assembly
Specific function: Multitasking protein, involved in apoptosis, transcription, nucleosome assembly and histone binding. Isoform 2 anti-apoptotic activity is mediated by inhibition of the GZMA- activated DNase, NME1. In the course of cytotoxic T-lymphocyte (CTL)-induced apoptosis, GZMA cleaves SET, disrupting its binding to NME1 and releasing NME1 inhibition. Isoform 1 and isoform 2 are potent inhibitors of protein phosphatase 2A. Isoform 1 and isoform 2 inhibit EP300/CREBBP and PCAF-mediated acetylation of histones (HAT) and nucleosomes, most probably by masking the accessibility of lysines of histones to the acetylases. The predominant target for inhibition is histone H4. HAT inhibition leads to silencing of HAT-dependent transcription and prevents active demethylation of DNA. Both isoforms stimulate DNA replication of the adenovirus genome complexed with viral core proteins; however, isoform 2 specific activity is higher
Domains: NAP (PF00956)

## Associated metabolites
Calcium

## Gene Ontology
Component: nucleus; intracellular membrane-bounded organelle; membrane-bounded organelle; organelle
Process: nucleosome organization; nucleosome assembly; chromatin organization; chromosome organization; organelle organization; cellular component organization at cellular level; cellular process

## References
PMID 15489334, PMID 19608861, PMID 18669648, PMID 17081983, PMID 17924679, PMID 18187866, PMID 16916647, PMID 15164053, PMID 17287340, PMID 12628186, PMID 18781797, PMID 19007248, PMID 19367720, PMID 16541025, PMID 1630450, PMID 8192856, PMID 7753797, PMID 8626647, PMID 15642345, PMID 8294483, PMID 9773788, PMID 11163245, PMID 11231286, PMID 11909973, PMID 19343227